MTAP metabolic pathway
Targeting tumors that lack methylthioadenosine phosphorylase (MTAP) activity. Joseph R Bertino, et al. Cancer Biol Ther. 2011 Apr 1;11(7):627-632. PMC3084968, F1

MTAP metabolic pathway. In normal cells, MTAP cleaves MTA, a by-product of polyamine biosynthesis, into adenine and 5-methylthioribose-1-phosphate (MTR-1-P). Adenine is converted to AMP by the ubiquitous enzyme adenine phosphoribosyltransferase (APRT), with phosphoribosyl-1-pyrophosphate (PRPP) serving as donor of the phosphoribosyl group. MTR-1-P is converted by a series of steps to methionine. AMP is also produced in cells by de novo purine biosynthesis. In addition to APRT, other cellular phosphoribosyltransferases, such as hypoxanthine-guanine phosphoribosyltransferase and orotate phosphoribosyltranferase, convert purines and pyrimidines to nucleotides.
